# Altretamine Drug Metabolism Action Pathway (PW144610)

Organism: Homo sapiens
Category: Drug Action

## Compounds and other labels in the diagram
Altretamine